L-phenylalanine biosynthesis in Rhodococcus sp

Class: Amino-acid biosynthesis

Sub-pathway: L-phenylalanine from phenylpyruvate (PDH route)
Step 1 of 1: Phenylalanine dehydrogenase, gene pdh, UniProt Q59771, EC 1.4.1.20
  L-phenylalanine + NAD(+) + H2O = 3-phenylpyruvate + NH4(+) + NADH + H(+) [RHEA:21408] PMID:10924111, PMID:8206922
  Regulation: Subject to competitive inhibition by 3-phenylpropionate for the conversion of L-phenylalanine to phenylpyruvate. Subject to competitive inhibition by D-phenylalanine for the conversion of phenylpyruvate to L-phenylalanine.
  Function: Catalyzes the reversible NAD(+)-dependent oxidative deamination of L-phenylalanine to phenylpyruvate.
  Evidence for the pathway: curator inference (PMID:10924111)
